MNXR183159: reaction in the MetaNetX namespace

Reaction: 9 malonyl-CoA + propanoyl-CoA + ACP = 9 CO2 + 9 CoA + 3,5,7,9,11,13,15,17,19-Nonaoxo-henicosanoyl-[acp]
Not balanced or not checked.
Compounds:
- malonyl-CoA (MNXM1106093; chebi:57384), C24H33N7O19P3S, charge -5, SMILES CC(C)(COP(=O)([O-])OP(=O)([O-])OC[C@H]1O[C@@H](N2C=NC3=C2N=CN=C3N)[C@H](O)[C@@H]1OP(=O)([O-])[O-])[C@@H](O)C(=O)NCCC(=O)NCCSC(=O)CC(=O)[O-]
- propanoyl-CoA (MNXM1364266; chebi:57392), C24H36N7O17P3S, charge -4, SMILES CCC(=O)SCCNC(=O)CCNC(=O)[C@H](O)C(C)(C)COP(=O)([O-])OP(=O)([O-])OC[C@H]1O[C@@H](N2C=NC3=C2N=CN=C3N)[C@H](O)[C@@H]1OP(=O)([O-])[O-]
- ACP (MNXM740696; seedM:cpd11493)
- CO2 (MNXM13; chebi:16526), CO2, charge 0, SMILES O=C=O
- CoA (MNXM727276; chebi:57287), C21H32N7O16P3S, charge -4, SMILES CC(C)(COP(=O)([O-])OP(=O)([O-])OC[C@H]1O[C@@H](N2C=NC3=C2N=CN=C3N)[C@H](O)[C@@H]1OP(=O)([O-])[O-])[C@@H](O)C(=O)NCCC(=O)NCCS
- 3,5,7,9,11,13,15,17,19-Nonaoxo-henicosanoyl-[acp] (MNXM733106; chebi:31096), C21H23O10S*, charge 0, SMILES [*]SC(=O)CC(=O)CC(=O)CC(=O)CC(=O)CC(=O)CC(=O)CC(=O)CC(=O)CC(=O)CC

The same reaction in each source database:
- ModelSEED rxn39744: 9 Malonyl-CoA + Propionyl-CoA + ACP = 9 CoA + 9 CO2 + 3,5,7,9,11,13,15,17,19-Nonaoxo-henicosanoyl-[acp]
